# Virion - Influenza virus
KEGG reference pathway map03261
Class: Genetic Information Processing > Information processing in viruses

## Orthologs on the map
- Influenza A virus hemagglutinin (HA, K19251)
- Influenza virus polymerase basic protein 2 (PB2, K19388)
- Influenza virus RNA-directed RNA polymerase catalytic subunit (PB1, K19389) [EC 2.7.7.48]
- Influenza virus polymerase acidic protein (PA, K19390)
- Influenza virus nucleoprotein (NP, K19391)
- Influenza A/B virus neuraminidase (NA, K19392) [EC 3.2.1.18]
- Influenza A/B virus matrix protein 1 (M1, K19393)
- Influenza A virus matrix protein 2 (M2, K19394)
- Influenza A virus nuclear export protein (NEP, NS2, K19395)
- Influenza A virus non-structural protein 1 (NS1, K19396)
- Influenza A virus hemagglutinin HA1 chain (HA1, K25160)
- Influenza A virus hemagglutinin HA2 chain (HA2, K25161)

## Compounds
- 6'-Sialyllactosamine (G00255)
- (Gal)1 (Neu5Ac)1 (G00299)

## Related pathways
- Viral genome structure (map03230)
- Viral replication (map03240)
- Influenza A (map05164)

## References
- Gamblin SJ et al. The structure and receptor binding properties of the 1918 influenza hemagglutinin. Science 303:1838-42 (2004) doi:10.1126/science.1093155
- Xu X et al. Structural characterization of the 1918 influenza virus H1N1 neuraminidase. J Virol 82:10493-501 (2008) doi:10.1128/JVI.00959-08
- Arzt S et al. Combined results from solution studies on intact influenza virus M1 protein and from a new crystal form of its N-terminal domain show that M1 is an elongated monomer. Virology 279:439-46 (2001) doi:10.1006/viro.2000.0727
- Peukes J et al. The native structure of the assembled matrix protein 1 of influenza A virus. Nature 587:495-498 (2020) doi:10.1038/s41586-020-2696-8
- Schnell JR and Chou JJ. Structure and mechanism of the M2 proton channel of influenza A virus. Nature 451:591-5 (2008) doi:10.1038/nature06531
- Pielak RM and Chou JJ. Influenza M2 proton channels. Biochim Biophys Acta 1808:522-9 (2011) doi:10.1016/j.bbamem.2010.04.015
- PubMed ids linked to this entry: 11162800, 14764886, 18235503, 18715929, 20451491, 32908308
